Target: MFSD12
Organism: Homo sapiens
Identifier: Q6NUT3
Protein name: Major facilitator superfamily domain-containing protein 12

Regulation collected from pathway and interaction resources:
1. hsa-miR-4732-3p targets the mRNA of MFSD12 [miRTarBase; PMID 38654325]

Intercellular roles and location: cell surface, intracellular, transmembrane